Type: small molecule
Organism: Homo sapiens

Targets:
1. [this small molecule] up-regulates the quantity of acetoacetyl-CoA(4-) (small molecule) as its precursor. PMID 37356666
2. [this small molecule] up-regulates the quantity of acetyl-CoA (small molecule) as its precursor. PMID 19286649
3. [this small molecule] up-regulates the quantity of acetyl-CoA(4-) (small molecule) as its precursor. PMID 10843999
4. [this small molecule] up-regulates the quantity of acyl-CoA(4-) (chemical) as its precursor. PMID 21498505

Regulator: coenzyme A(4-)
Identifier: CHEBI:57287